A KEGG ortholog group

Pathways
Two-component system (map02020)

Functional classification
KEGG Orthology (KO) > Brite Hierarchies > Protein families: signaling and cellular processes > Two-component system
Two-component system > LytTR family > AlgZ-AlgR (alginate production)

Name of this ortholog: two-component system, LytTR family, response regulator AlgR
KEGG ortholog K08083
Symbol: algR

Genes in model organisms
Pseudomonas aeruginosa PAO1: algR

Cross-references
COG: COG3279
GO: 0000156

References
Leech AJ et al. The NtrC family regulator AlgB, which controls alginate biosynthesis in mucoid Pseudomonas aeruginosa, binds directly to the algD promoter. J Bacteriol 190:581-9 (2008) doi:10.1128/JB.01307-07
Cody WL et al. Pseudomonas aeruginosa AlgR controls cyanide production in an AlgZ-dependent manner. J Bacteriol 191:2993-3002 (2009) doi:10.1128/JB.01156-08
Morici LA et al. Pseudomonas aeruginosa AlgR represses the Rhl quorum-sensing system in a biofilm-specific manner. J Bacteriol 189:7752-64 (2007) doi:10.1128/JB.01797-06
